Possible Homo sapiens genes, matched automatically to the figure's text: LOX, COL3A1, COMP, CTSK, COL10A1, GREM1, FSCN1, VCAN, FN1, POSTN, PDGFRB, TGFBR2, GRB2, EGR1, SOS2, CDH1, CYP17A1, ZEB1, PLAU, SNAI2, BMI1, GATA4, GLI1, GSN, SMAD1, SMAD3, TNFAIP6, ASPN, CXCL14, TIMP3, TGFBI, MMP2, LUM, ACTA2, FAP, FCGR2B, SERPINE1, PRRX1

Caption: Pathway analysis of the debulking signature. Using the Pathway Studio 7.1 (Ariadne Genomics) software and a novel signature of 200 debulking-associated genes, we identified pathways statistically significantly associated with suboptimal debulking surgery. A gene is labeled in red when it is overexpressed in tumors that were subsequently suboptimally debulked. Conversely, genes overexpressed in tumors with optimal cytoreduction are labeled in blue. Genes with predictive power toward poor prognosis based on the meta-analysis are highlighted with pink borders. Red broken arrows indicate direct stimulatory modification. Green arrows indicate EGR-1–based transcriptional regulations. Orange arrows indicate TGF-β/Smad–based transcriptional regulations. Blue solid arrows indicate other direct regulations. Blue broken arrows indicate other indirect regulations. Purple sticks indicate binding.
Paper: Risk Prediction for Late-Stage Ovarian Cancer by Meta-analysis of 1525 Patient Samples. Markus Riester, et al. J Natl Cancer Inst. 2014 May;106(5):dju048. PMC4580556, F5
Pathway figure: The debulking signature
